(Gal)3 (GlcNAc)5 (LFuc)2 (Man)3
KEGG glycan G02187

Properties:
Mass: 2299.1
Composition: (Gal)3 (GlcNAc)5 (LFuc)2 (Man)3

Cross-references:
CCSD
GlyTouCan: G62973JK
JCGGDB: JCGG-STR009263
